Mannose
Rattus norvegicus, Comparative Toxicogenomics Database, MeSH D008358

Mannose results in increased expression of mRNA:
- Iapp (PMID 9142872)
- Slc2a2 (PMID 1727734)

Interactions in context:
- LCT protein results in increased hydrolysis of Mannose (PMID 14701853)
- Mannose inhibits the reaction [Cyclic AMP results in increased activity of OAT protein] (PMID 2827574)

Effects on cell and tissue processes:
- [Vorinostat affects mannose metabolic process] which results in decreased abundance of Mannose, in Serum (PMID 28084089)
- Mannose inhibits the reaction [ACHE protein results in increased positive regulation of respiratory burst], in Macrophages, Peritoneal (PMID 7954662)
- Mannose results in increased translation, in Testis, Spermatids (PMID 7251582)
